Organism: Saccharomyces cerevisiae S288C
Source: Gene Ontology annotations (SGD)

Regulated targets (1):
- GSP1 (S000004284), Ran GTPase GSP1: target of GTPase activator activity, direct assay, PMID 7657689; target of GTPase activator activity, mutant phenotype, PMID 7657689; target of GTPase activator activity, direct assay, PMID 7744835; target of GTPase activator activity, direct assay, PMID 9305944

Protein: RNA1
Regulator gene: S000004848, GTPase-activating protein RNA1
